# PINK1 (PTEN induced kinase 1)

Organism: Homo sapiens
Source: PhosphoSitePlus kinase-substrate dataset
Notation: residue and position, then seven residues on each side, with modifiable residues in lower case

Substrates (13):
- AJUBA (ajuba LIM protein): S39 GPGKGRLsGLGGPRK (in vivo)
- BCL2L1 (BCL2 like 1): S62 PSWHLADsPAVNGAT (in vivo)
- EEF1A1 (eukaryotic translation elongation factor 1 alpha 1): S396 DGPkFLksGDAAIVD in GTP_EFTU_D3 (in vivo and in vitro)
- LETM1 (leucine zipper and EF-hand containing transmembrane protein 1): T192 ILNGHsLtRRERRQF in LETM1_RBD (in vitro); T192 ILNGHsLtRRERRQF in LETM1_RBD (in vivo, mouse kinase)
- MFN2 (mitofusin 2): S442 AEEIRRLsVLVDDYQ (in vivo); T111 RTSNGKStVINAMLW in Dynamin_N (in vivo); S378 AVRLIMDsLHMAARE (in vivo)
- NEDD8 (NEDD8 ubiquitin like modifier): S65 DykILGGsVLHLVLA in ubiquitin (in vitro)
- PINK1 (PTEN induced kinase 1): S402 GLQLPFSsWYVDRGG in Pkinase (in vivo and in vitro); T257 AGEYGAVtYRKSkRG (in vivo and in vitro); S228 MWNISAGsSSEAILN (in vivo and in vitro)
- PRKN (parkin RBR E3 ubiquitin protein ligase): S65 NCDLDQQsIVHIVQR in ubiquitin (in vivo and in vitro)
- RHOT1 (ras homolog family member T1): S156 AKNLkNIsELFyYAQ in Ras (in vitro)
- TUFM (Tu translation elongation factor, mitochondrial): S222 ETPVIVGsALCALEG in GTP_EFTU (in vivo and in vitro)
- UBA52 (ubiquitin A-52 residue ribosomal protein fusion product 1): S65 DyNIQkEstLHLVLr in ubiquitin (in vivo and in vitro)
- UBA52-RPS27A-UBB-UBC: S65 DyNIQkEstLHLVLr in ubiquitin (in vivo and in vitro); T66 yNIQkEstLHLVLrL in ubiquitin (in vitro)
- ZNF746 (zinc finger protein 746): S322 QATRFFPsPAQEGAW (in vivo); S613 APPDPFKsPAsKGPL (in vivo)
